Schematic representation of DAPs associated with theanine (A) and flavonoid (B) biosynthesis
Proteome and Acetyl-Proteome Profiling of Camellia sinensis cv. ‘Anji Baicha’ during Periodic Albinism Reveals Alterations in Photosynthetic and Secondary Metabolite Biosynthetic Pathways. Yan-Xia Xu, et al. Front Plant Sci. 2017;8:2104. PMC5732353, Figure 4

Schematic representation of DAPs associated with theanine (A) and flavonoid (B) biosynthesis. GS, glutamine synthetase; GLS, glutamate synthase; GDH, glutamate dehydrogenase; ALT, alanine transaminase; ADC, arginine decarboxylase; TS, theanine synthetase; PAL, phenylalanine ammonia-lyase; C4H, cinnamate 4-hydroxylase; 4CL, 4-coumarate coenzyme (Co)A ligase; ANR, anthocyanidin reductase; CHI, chalcone isomerase; CHS, chalcone synthase; DFR, dihydroflavonol 4-reductase; FGS, flavan-3-ol gallate synthase; F3H, flavanone 3-hydroxylase; F3'H, flavonoid 3'-hydroxylase; F3',5'H, flavonoid 3',5'-hydroxylase; FLS, flavonol synthase; LAR, leucocyanidin reductase; ANS, leucoanthocyanidin oxidase; UFGT, UDP-glucose, flavonoid 3-O-glucosyl transferase. This pathway was drawn based on Shi et al. () and Li et al. (). The accumulation level of DAPs during three ‘Anji Baicha’ developmental stages is shown using a heatmap (from left to right: Stage 1, Stage 2, Stage 3).

Automatic matches of the figure's words to Homo sapiens gene names (unchecked): GLS, F3, GC
